5'-O-phosphonoadenylyl-(3'->5')-adenosine (cpd34082) in ModelSEED biochemistry

formula C20H23N10O13P2, charge -3, mass 673.408; SMILES Nc1ncnc2c1ncn2[C@@H]1O[C@H](COP(=O)([O-])O[C@H]2[C@@H](O)[C@H](n3cnc4c(N)ncnc43)O[C@@H]2COP(=O)([O-])[O-])[C@@H](O)[C@H]1O; InChIKey GTUJJVSZIHQLHA-XPWFQUROSA-K

Synonyms: 5'-O-phosphonoadenylyl-(3'->5')-adenosine(3-); linear 5'-phosphadenylyl-adenosine; pApA

MetaCyc CPD-21427; ChEBI 138171

Formed in:
- H2O + Cyclic di-3',5'-adenylate <=> H+ + 5'-O-phosphonoadenylyl-(3'->5')-adenosine (rxn45621, EC 3.1.4.f)
Consumed in:
- H2O + 5'-O-phosphonoadenylyl-(3'->5')-adenosine => 2 AMP + H+ (rxn44366, EC 3.1.4.g)